Saponarin (cpd05043) in ModelSEED biochemistry

formula C27H29O15, charge -1, mass 594.0; SMILES O=c1cc(-c2ccc(O)cc2)oc2cc(O[C@@H]3O[C@H](CO)[C@@H](O)[C@H](O)[C@H]3O)c([C@@H]3O[C@H](CO)[C@@H](O)[C@H](O)[C@H]3O)c([O-])c12; InChIKey HGUVPEBGCAVWID-KETMJRJWSA-M

Synonyms: Isovitexin-7-O-beta-D-glucopyranoside; isovitexin 7-O-glucoside; isovitexin-7-O-beta-D-glucopyranoside

KEGG C08064; MetaCyc CPD-10347

Formed in:
- Isovitexin + UDP-GLUCOSE => UDP + 2 H+ + Saponarin (rxn25782)
- UDP-glucose + Isovitexin => UDP + 2 H+ + Saponarin (rxn37429)
Consumed in:
- UDP-L-rhamnose + Saponarin <=> UDP + H+ + isovitexin-7-O-beta-D-glucopyrano-2''O-rhamnoside (rxn25784)